Otud3 (MGI:MGI:1920412)
GO-CAM causal activity model. Organism: Mus musculus.

Annotated activities:
- Otud3 has cysteine-type deubiquitinase activity [sequence orthology: PMID 26280536]
- Otud3 acts causally upstream of or within protein K27-linked deubiquitination [sequence orthology: PMID 26280536]
- Otud3 acts causally upstream of or within negative regulation of phosphatidylinositol 3-kinase/protein kinase B signal transduction [sequence orthology: PMID 26280536]
- Otud3 acts causally upstream of or within protein K6-linked deubiquitination [sequence orthology: PMID 26280536]
- Otud3 acts causally upstream of or within protein stabilization [sequence orthology: PMID 26280536]
- Otud3 acts causally upstream of or within protein K11-linked deubiquitination [sequence orthology: PMID 26280536]
- Otud3 acts causally upstream of or within protein K48-linked deubiquitination [sequence orthology: PMID 26280536]
Other statements:
- Otud3 (located in cytoplasm) [sequence orthology: PMID 26280536]